Curated chemical-gene interactions, Comparative Toxicogenomics Database
Organism: Homo sapiens

The compound results in decreased phosphorylation of protein:
- MAPK1, MAPK3 (PMID 35946054)

Interactions in context:
- S1PR1 protein binds to the compound (PMID 35412894)

Effects on cell and tissue processes:
- the compound inhibits the reaction [1-Methyl-4-phenylpyridinium results in increased cell death], in Dopaminergic Neurons, Cell Line, Tumor (PMID 24399507)
- calphostin C inhibits the reaction [the compound results in decreased P-type sodium:potassium-exchanging transporter activity], in Caco-2 Cells (PMID 35946054)
- the compound results in decreased P-type sodium:potassium-exchanging transporter activity, in Caco-2 Cells (PMID 35946054)
- SB 203580 inhibits the reaction [the compound results in decreased P-type sodium:potassium-exchanging transporter activity], in Caco-2 Cells (PMID 35946054)
- Wortmannin inhibits the reaction [the compound results in decreased P-type sodium:potassium-exchanging transporter activity], in Caco-2 Cells (PMID 35946054)

Compound: FTY 720P (MeSH C525008)
